hsa-miR-4525
Homo sapiens, miRTarBase

Content: experimentally tested microRNA to target interactions; genes are those of the organism named

Weak evidence from HITS-CLIP, PMID 19536157 (1):
- TAOK1 (TAO kinase 1)

Weak evidence from HITS-CLIP, PMID 23313552 (3):
CHST6, MINK1, TBXA2R

Weak evidence from HITS-CLIP, PMID 23824327 (7):
- CCNF (cyclin F)
- FNBP1 (formin binding protein 1)
- P3H2 (prolyl 3-hydroxylase 2)
- RSRC1 (arginine and serine rich coiled-coil 1)
- HOXB5 (homeobox B5)
- CLPB (ClpB family mitochondrial disaggregase)
- CD40LG (CD40 ligand)

Weak evidence from HITS-CLIP, PMID 27418678 (1):
- REEP3 (receptor accessory protein 3)

Weak evidence from HITS-CLIP, PMID 28735896 (1):
- ETV3 (ETS variant transcription factor 3)

Weak evidence from PAR-CLIP, PMID 20371350 (8):
- CDADC1 (cytidine and dCMP deaminase domain containing 1)
- RAP1GAP2 (RAP1 GTPase activating protein 2)
- COL1A2 (collagen type I alpha 2 chain)
- HNRNPAB (heterogeneous nuclear ribonucleoprotein A/B)
- VPS37D (VPS37D subunit of ESCRT-I)
- LPCAT3 (lysophosphatidylcholine acyltransferase 3)
- RPP25 (ribonuclease P/MRP subunit p25)
- PRELP (proline and arginine rich end leucine rich repeat protein)

Weak evidence from PAR-CLIP, PMID 21572407 (2):
- FAM222B (family with sequence similarity 222 member B)
- ORMDL3 (ORMDL sphingolipid biosynthesis regulator 3)

Weak evidence from PAR-CLIP, PMID 22012620 (1):
AR

Weak evidence from PAR-CLIP, PMID 22100165 (1):
WNT9B

Weak evidence from PAR-CLIP, PMID 22291592 (1):
- PADI1 (peptidyl arginine deiminase 1)

Weak evidence from PAR-CLIP, PMID 23446348 (4):
- GDI1 (GDP dissociation inhibitor 1)
- DIRAS2 (DIRAS family GTPase 2)
- MAP7D1 (MAP7 domain containing 1)
- SLC35E1 (solute carrier family 35 member E1)

Weak evidence from PAR-CLIP, PMID 23592263 (84):
ABCC6, ACTB, AGO2, ANK1, ANKRD13B, ARIH1, B3GALNT2, BRPF1, C19orf47, CALML3, CALR, CAMK2A, CD3E, CITED4, CLIP2, DDA1, DDX6, DLGAP3, DPH2, DYRK2, EFNA3, FN3K, FOSL1, GATAD2A, GRINA,
GRWD1, HACD2, IGF1R, ILK, JADE2, KLHL28, KMT2D, LRRC58, MAPK13, MEN1, METTL6, MTHFR, MYL12A, NAA50, NCR3LG1, NDOR1, NKAPD1, PEDS1, PEDS1-UBE2V1, PGPEP1, PIEZO1, PIN1, PKM, PKNOX2, PLEKHA3,
POLD3, POTEG, POTEM, PRP4K, PRRC2B, PTPRF, RAB15, RGP1, RICTOR, RPS6KA4, RREB1, RTBDN, SERBP1, SETD1B, SF3B3, SIX3, SLC35H1, SLC47A1, SLC4A2, SNU13, SPATA6, STK38, STMN3, STOML3, SUMO1,
SUV39H1, SYT7, THSD4, TMEM50A, UBA1, UBE2N, UBE2V1, VSIR, ZBTB7A

Weak evidence from PAR-CLIP, PMID 24398324 (2):
PHLDA3, RAB11FIP4

Weak evidence from PAR-CLIP, PMID 26701625 (34):
- ATPAF1 (ATP synthase mitochondrial F1 complex assembly factor 1)
- SUSD6 (sushi domain containing 6)
- NFIX (nuclear factor I X)
- UBTF (upstream binding transcription factor)
- R3HDM4 (R3H domain containing 4)
- MPP2 (MAGUK p55 scaffold protein 2)
- SARS1 (seryl-tRNA synthetase 1)
- FKBP8 (FKBP prolyl isomerase 8)
- TOR4A (torsin family 4 member A)
- UBL5 (ubiquitin like 5)
- TMEM54 (transmembrane protein 54)
- SFN (stratifin)
- AP2M1 (adaptor related protein complex 2 subunit mu 1)
- PLEKHM1 (pleckstrin homology and RUN domain containing M1)
- FBRS (fibrosin)
- CPSF7 (cleavage and polyadenylation specific factor 7)
- MYH14 (myosin heavy chain 14)
- CASTOR2 (cytosolic arginine sensor for mTORC1 subunit 2)
- STK4 (serine/threonine kinase 4)
- ONECUT3 (one cut homeobox 3)
- ZFP36 (ZFP36 zinc finger CCCH-type)
- SZRD1 (SUZ RNA binding domain containing 1)
- RNF40 (ring finger protein 40)
- NGFR (nerve growth factor receptor)
- PTPN6 (protein tyrosine phosphatase non-receptor type 6)
- PTPA (protein phosphatase 2 phosphatase activator)
- UBE2Z (ubiquitin conjugating enzyme E2 Z)
- PSAP (prosaposin)
- ARPP19 (cAMP regulated phosphoprotein 19)
- E2F4 (E2F transcription factor 4)
- PIP4K2C (phosphatidylinositol-5-phosphate 4-kinase type 2 gamma)
- ARHGDIA (Rho GDP dissociation inhibitor alpha)
- KCNH2 (potassium voltage-gated channel subfamily H member 2)
- SENP2 (SUMO specific peptidase 2)

Weak evidence from PAR-CLIP, PMID 27292025 (3):
- TLN1 (talin 1)
- TMEM184B (transmembrane protein 184B)
- PHB2 (prohibitin 2)
